ALKBH2: pathway-derived functional interactions
Reactome functional interaction network. Organism: Homo sapiens.

ALKBH2 is acted on by [expression control] RAD21.